# phycobilisome core-membrane linker protein
KEGG ortholog K02096
Symbol: apcE

## Pathways
- Photosynthesis - antenna proteins (map00196)
- Metabolic pathways (map01100)

## Functional classification
- KEGG Orthology (KO) > Brite Hierarchies > Protein families: metabolism > Photosynthesis proteins
- Photosynthesis proteins > Antenna proteins > Phycobilisome - Cyanobacteria, Red alga [OT] > Allophycocyanin (AP)

## Genes in model organisms
- Synechocystis sp. PCC 6803: apcE
